coenzyme B/coenzyme M regeneration I (methanophenazine-dependent) (MetaCyc pathway; reactions matched in BKMS-react)

1. H2 + oxidized coenzyme F420 = reduced coenzyme F420
   enzyme: coenzyme F420 hydrogenase (EC 1.12.98.1)
   note: natural substrates, generic, protein
   ids: KEGG R03025; MetaCyc COENZYME-F420-HYDROGENASE-RXN; BRENDA BR37035
2. CoB + CoM + methanophenazine = CoM-S-S-CoB + dihydromethanophenazine
   enzyme: dihydromethanophenazine:CoB-CoM heterodisulfide reductase (EC 1.8.98.1)
   note: natural substrates
   ids: KEGG R04540; MetaCyc 1.8.98.1-RXN; BRENDA BR47628
3. reduced coenzyme F420 + methanophenazine = oxidized coenzyme F420 + dihydromethanophenazine
   enzyme: coenzyme F420 oxidoreductase (ferredoxin) (EC 1.5.7.2); coenzyme F420:methanophenazine dehydrogenase (EC 1.5.98.3)
   note: natural substrates, generic, protein
   ids: MetaCyc RXN-8106; BRENDA BR52129,BS440321
4. Methanophenazine + Hydrogen <=> Dihydromethanophenazine
   enzyme:  (EC 1.12.2); Methanosarcina-phenazine hydrogenase (EC 1.12.98.3)
   note: methanophenazine hydrogenase; natural substrates
   ids: KEGG R09095; MetaCyc RXN-7733
Gene names in square brackets are Swiss-Prot proteins with that EC number.